Pathway: L-isoleucine biosynthesis
Organism: Bartonella quintana (strain Toulouse) (Rochalimaea quintana)

Class: Amino-acid biosynthesis

Sub-pathway: L-isoleucine from 2-oxobutanoate
Step 2 of 4: Ketol-acid reductoisomerase (NADP(+)), gene ilvC (BQ08540), UniProt Q6FZ98, EC 1.1.1.86
  (2R)-2,3-dihydroxy-3-methylbutanoate + NADP(+) = (2S)-2-acetolactate + NADPH + H(+) [RHEA:22068]
  (2R,3R)-2,3-dihydroxy-3-methylpentanoate + NADP(+) = (S)-2-ethyl-2-hydroxy-3-oxobutanoate + NADPH + H(+) [RHEA:13493]
  Cofactors: Mg(2+)
  Function: Involved in the biosynthesis of branched-chain amino acids (BCAA). Catalyzes an alkyl-migration followed by a ketol-acid reduction of (S)-2-acetolactate (S2AL) to yield (R)-2,3-dihydroxy-isovalerate. In the isomerase reaction, S2AL is rearranged via a Mg-dependent methyl migration to produce 3-hydroxy-3-methyl-2-ketobutyrate (HMKB). In the reductase reaction, this 2-ketoacid undergoes a metal-dependent reduction by NADPH to yield (R)-2,3-dihydroxy-isovalerate.
  Evidence for the pathway: by sequence model
